MNXR101816: Beta-N-acetylhexosaminidase, lysosomal

Reaction: N-acetyl-D-glucosamine (MNXM1105935) + Keratan sulfate I, degradation product 29 (MNXM8797) = Keratan sulfate I, degradation product 28 (MNXM11988) + H2O (WATER)
Not balanced or not checked.

The same reaction in each source database:
- BiGG NACHEX17ly (Beta-N-acetylhexosaminidase, lysosomal): N-Acetyl-D-glucosamine + Keratan sulfate I, degradation product 29 = H2O H2O + Keratan sulfate I, degradation product 28
